AS3MT (Homo sapiens): relations recorded in Comparative Toxicogenomics Database (part 3 of 4)
Gene-to-gene relations here were derived automatically, often by joining two papers through a shared chemical. They need not mean that one gene acts on the other.

AS3MT changes the state of NDUFB8 [PMID 28537708, 32406909]; NDUFB9 [PMID 28537708, 32406909]; NDUFS1 [PMID 28537708, 32406909]; NDUFS4 [PMID 28537708, 32406909]; NDUFS5 [PMID 28537708, 32406909]; NDUFS6 [PMID 28537708, 32406909]; NDUFS7 [PMID 28537708, 32406909]; NDUFV2 [PMID 28537708, 32406909]; NECAP2 [PMID 28537708, 32406909]; NEDD4 [PMID 28537708, 32406909]; NEDD4L [PMID 28537708, 32406909]; NEDD8 [PMID 28537708, 32406909]; NEK7 [PMID 28537708, 32406909]; NEMP1 [PMID 28537708, 32406909]; NENF [PMID 28537708, 32406909]; NES [PMID 28537708, 32406909]; NEURL1 [PMID 28537708, 32406909]; NEURL1B [PMID 28537708, 32406909]; NF1 [PMID 28537708, 32406909]; NFATC2 [PMID 28537708, 32406909]; NFE2L2 [PMID 18417180, 18550526, 21447609, 24632381, 25194983, 28537708 and 1 more]; NFKB1 [PMID 18418899, 25194983, 28537708, 28823542, 29859237]; NFKBIZ [PMID 28537708, 32406909]; NFU1 [PMID 28537708, 32406909]; NFYB [PMID 28537708, 32406909].
AS3MT changes the state of NGDN [PMID 28537708, 32406909]; NHLRC2 [PMID 28537708, 32406909]; NHP2 [PMID 28537708, 32406909]; NICOL1 [PMID 28537708, 32406909]; NIFK [PMID 28537708, 32406909]; NIP7 [PMID 28537708, 32406909]; NIPAL3 [PMID 28537708, 32406909]; NIPSNAP1 [PMID 28537708, 32406909]; NIT2 [PMID 28537708, 32406909]; NKAP [PMID 28537708, 32406909]; NLRP3 [PMID 35226250]; NME2 [PMID 28537708, 32406909]; NMNAT2 [PMID 28537708, 32406909]; NMRAL2P [PMID 28537708, 32406909]; NMU [PMID 28537708, 32406909]; NOD1 [PMID 28537708, 32406909]; NOP10 [PMID 28537708, 32406909]; NOPCHAP1 [PMID 28537708, 32406909]; NOTCH1 [PMID 28537708, 32406909]; NOTCH2 [PMID 28537708, 32406909]; NPAS3 [PMID 28537708, 32406909]; NPC2 [PMID 28537708, 32406909]; NPEPPS [PMID 28537708, 32406909]; NPM3 [PMID 28537708, 32406909]; NQO1 [PMID 28537708, 32406909].
AS3MT changes the state of NR1D1 [PMID 28537708, 32406909]; NR1D2 [PMID 28537708, 32406909]; NR2C2 [PMID 28537708, 32406909]; NR3C1 [PMID 2298732, 28537708, 32406909]; NRBF2 [PMID 28537708, 32406909]; NRIP1 [PMID 28537708, 32406909]; NSD1 [PMID 28537708, 32406909]; NSD2 [PMID 28537708, 32406909]; NSF [PMID 28537708, 32406909]; NSMAF [PMID 28537708, 32406909]; NSMCE1 [PMID 28537708, 32406909]; NSMCE2 [PMID 28537708, 32406909]; NSMCE4A [PMID 28537708, 32406909]; NT5C3A [PMID 28537708, 32406909]; NT5C3B [PMID 28537708, 32406909]; NT5E [PMID 28537708, 32406909]; NTN4 [PMID 28537708, 32406909]; NTPCR [PMID 28537708, 32406909]; NUCKS1 [PMID 28537708, 32406909]; NUDT1 [PMID 28537708, 32406909]; NUDT11 [PMID 28537708, 32406909]; NUDT21 [PMID 28537708, 32406909]; NUDT22 [PMID 28537708, 32406909]; NUDT5 [PMID 28537708, 32406909]; NUF2 [PMID 28537708, 32406909].
AS3MT changes the state of NUMB [PMID 28537708, 32406909]; NUP133 [PMID 28537708, 32406909]; NUP155 [PMID 28537708, 32406909]; NUP160 [PMID 28537708, 32406909]; NUP188 [PMID 28537708, 32406909]; NUP205 [PMID 28537708, 32406909]; NUP37 [PMID 28537708, 32406909]; NUP54 [PMID 28537708, 32406909]; NUP58 [PMID 28537708, 32406909]; NUP93 [PMID 28537708, 32406909]; NUP98 [PMID 28537708, 32406909]; NUPR1 [PMID 28537708, 32406909]; OAS1 [PMID 28537708, 32406909]; OAS3 [PMID 28537708, 32406909]; OAZ1 [PMID 28537708, 32406909]; OAZ2 [PMID 28537708, 32406909]; OBSCN [PMID 28537708, 32406909]; OCEL1 [PMID 28537708, 32406909]; OCIAD2 [PMID 28537708, 32406909]; OGDH [PMID 28537708, 32406909]; OLA1 [PMID 28537708, 32406909]; OPA1 [PMID 28537708, 32406909]; OPHN1 [PMID 28537708, 32406909]; ORC6 [PMID 28537708, 32406909]; OSBPL10 [PMID 28537708, 32406909].
AS3MT changes the state of OSBPL8 [PMID 28537708, 32406909]; OSGEP [PMID 28537708, 32406909]; OSGEPL1 [PMID 28537708, 32406909]; OST4 [PMID 28537708, 32406909]; OTUD7B [PMID 28537708, 32406909]; OXNAD1 [PMID 28537708, 32406909]; OXSR1 [PMID 28537708, 32406909]; P4HA1 [PMID 28537708, 32406909]; PA2G4 [PMID 28537708, 32406909]; PACC1 [PMID 28537708, 32406909]; PACS1 [PMID 28537708, 32406909]; PADI2 [PMID 28537708, 32406909]; PAICS [PMID 28537708, 32406909]; PALM2AKAP2 [PMID 28537708, 32406909]; PALS1 [PMID 28537708, 32406909]; PAPOLG [PMID 28537708, 32406909]; PAPSS1 [PMID 28537708, 32406909]; PAPSS2 [PMID 28537708, 32406909]; PARD3 [PMID 28537708, 32406909]; PARK7 [PMID 28537708, 32406909]; PARP1 [PMID 20083129, 22260869, 22387748, 22868225, 22955273, 23396362 and 6 more]; PARP4 [PMID 28537708, 32406909]; PARP9 [PMID 28537708, 32406909]; PARPBP [PMID 28537708, 32406909]; PAX6 [PMID 28537708, 32406909].
AS3MT changes the state of PBDC1 [PMID 28537708, 32406909]; PC [PMID 28537708, 32406909]; PCBD1 [PMID 28537708, 32406909]; PCBP1 [PMID 28537708, 32406909]; PCBP2 [PMID 28537708, 32406909]; PCCA [PMID 28537708, 32406909]; PCCB [PMID 28537708, 32406909]; PCDH10 [PMID 28537708, 32406909]; PCGF1 [PMID 28537708, 32406909]; PCGF3 [PMID 28537708, 32406909]; PCK2 [PMID 28537708, 32406909]; PCLAF [PMID 28537708, 32406909]; PCM1 [PMID 28537708, 32406909]; PCMT1 [PMID 28537708, 32406909]; PCNA [PMID 28537708, 32406909]; PCNP [PMID 28537708, 32406909]; PCNT [PMID 28537708, 32406909]; PCNX1 [PMID 28537708, 32406909]; PDCD10 [PMID 28537708, 32406909]; PDCD4 [PMID 28537708, 32406909]; PDCD5 [PMID 28537708, 32406909]; PDCD6 [PMID 28537708, 32406909]; PDHA1 [PMID 28537708, 32406909]; PDHB [PMID 28537708, 32406909]; PDHX [PMID 28537708, 32406909].
AS3MT changes the state of PDIA4 [PMID 28537708, 32406909]; PDPK1 [PMID 28537708, 32406909]; PDPR [PMID 28537708, 32406909]; PDS5A [PMID 28537708, 32406909]; PDSS2 [PMID 28537708, 32406909]; PDZD2 [PMID 28537708, 32406909]; PDZD8 [PMID 28537708, 32406909]; PEAR1 [PMID 28537708, 32406909]; PEBP1 [PMID 28537708, 32406909]; PECAM1 [PMID 28537708, 32406909]; PEMT [PMID 28537708, 32406909]; PER3 [PMID 28537708, 32406909]; PERP [PMID 28537708, 32406909]; PEX5L [PMID 28537708, 32406909]; PFAS [PMID 28537708, 32406909]; PFDN2 [PMID 28537708, 32406909]; PFDN4 [PMID 28537708, 32406909]; PFDN5 [PMID 28537708, 32406909]; PFDN6 [PMID 28537708, 32406909]; PFKFB2 [PMID 28537708, 32406909]; PFN1 [PMID 28537708, 32406909]; PGK1 [PMID 28537708, 32406909]; PGRMC1 [PMID 28537708, 32406909]; PHACTR2 [PMID 28537708, 32406909]; PHACTR4 [PMID 28537708, 32406909].
AS3MT changes the state of PHAX [PMID 28537708, 32406909]; PHB1 [PMID 28537708, 32406909]; PHB2 [PMID 28537708, 32406909]; PHC3 [PMID 28537708, 32406909]; PHF19 [PMID 28537708, 32406909]; PHF2 [PMID 28537708, 32406909]; PHF20 [PMID 28537708, 32406909]; PHF3 [PMID 28537708, 32406909]; PHF6 [PMID 28537708, 32406909]; PHF8 [PMID 28537708, 32406909]; PHGDH [PMID 28537708, 32406909]; PHIP [PMID 28537708, 32406909]; PHKB [PMID 28537708, 32406909]; PHLDB3 [PMID 28537708, 32406909]; PHLPP1 [PMID 28537708, 32406909]; PHLPP2 [PMID 28537708, 32406909]; PHTF2 [PMID 28537708, 32406909]; PI15 [PMID 28537708, 32406909]; PI4KA [PMID 28537708, 32406909]; PIAS1 [PMID 28537708, 32406909]; PIEZO1 [PMID 28537708, 32406909]; PIGP [PMID 28537708, 32406909]; PIGY [PMID 28537708, 32406909]; PIH1D1 [PMID 28537708, 32406909]; PIK3C2A [PMID 28537708, 32406909].
AS3MT changes the state of PIK3CB [PMID 28537708, 32406909]; PIK3R1 [PMID 28537708, 32406909]; PIKFYVE [PMID 28537708, 32406909]; PIMREG [PMID 28537708, 32406909]; PIN1 [PMID 28537708, 32406909]; PIR [PMID 28537708, 32406909]; PITPNM1 [PMID 28537708, 32406909]; PJA2 [PMID 28537708, 32406909]; PKD1 [PMID 28537708, 32406909]; PKD1P1 [PMID 28537708, 32406909]; PKIG [PMID 28537708, 32406909]; PKM [PMID 28537708, 32406909]; PKN2 [PMID 28537708, 32406909]; PLA2G4A [PMID 28537708, 32406909]; PLA2G4C [PMID 28537708, 32406909]; PLAAT2 [PMID 28537708, 32406909]; PLAAT3 [PMID 28537708, 32406909]; PLAAT4 [PMID 28537708, 32406909]; PLAT [PMID 28537708, 33451022]; PLAUR [PMID 28537708, 32406909]; PLB1 [PMID 28537708, 32406909]; PLCB1 [PMID 28537708, 32406909]; PLCB3 [PMID 28537708, 32406909]; PLCB4 [PMID 28537708, 32406909]; PLCD1 [PMID 28537708, 32406909].
AS3MT changes the state of PLCG2 [PMID 28537708, 32406909]; PLCH2 [PMID 28537708, 32406909]; PLCXD3 [PMID 28537708, 32406909]; PLD2 [PMID 28537708, 32406909]; PLEC [PMID 28537708, 32406909]; PLEKHA5 [PMID 28537708, 32406909]; PLEKHA6 [PMID 28537708, 32406909]; PLEKHF1 [PMID 28537708, 32406909]; PLEKHM3 [PMID 28537708, 32406909]; PLK1 [PMID 28537708, 32406909]; PLPPR5 [PMID 28537708, 32406909]; PLS3 [PMID 28537708, 32406909]; PLSCR4 [PMID 28537708, 32406909]; PLXNA3 [PMID 28537708, 32406909]; PLXNB1 [PMID 28537708, 32406909]; PLXND1 [PMID 28537708, 32406909]; PMFBP1 [PMID 28537708, 32406909]; PML [PMID 28125064, 28537708]; PMS2CL [PMID 28537708, 32406909]; PNO1 [PMID 28537708, 32406909]; PNPLA6 [PMID 28537708, 32406909]; POC1A [PMID 28537708, 32406909]; POC5 [PMID 28537708, 32406909]; PODXL [PMID 28537708, 32406909]; POGK [PMID 28537708, 32406909].
AS3MT changes the state of POGZ [PMID 28537708, 32406909]; POLA1 [PMID 28537708, 32406909]; POLB [PMID 28537708, 32406909]; POLD3 [PMID 28537708, 32406909]; POLD4 [PMID 28537708, 32406909]; POLE [PMID 28537708, 32406909]; POLE2 [PMID 28537708, 32406909]; POLE4 [PMID 28537708, 32406909]; POLG [PMID 28537708, 32406909]; POLQ [PMID 28537708, 32406909]; POLR1F [PMID 28537708, 32406909]; POLR1H [PMID 28537708, 32406909]; POLR2F [PMID 28537708, 32406909]; POLR2G [PMID 28537708, 32406909]; POLR2K [PMID 28537708, 32406909]; POLR2L [PMID 28537708, 32406909]; POLR3A [PMID 28537708, 32406909]; POMP [PMID 28537708, 32406909]; POP5 [PMID 28537708, 32406909]; POP7 [PMID 28537708, 32406909]; POPDC3 [PMID 28537708, 32406909]; POU2F1 [PMID 28537708, 32406909]; PPA1 [PMID 28537708, 32406909]; PPARA [PMID 28537708, 32406909]; PPCDC [PMID 28537708, 32406909].
AS3MT changes the state of PPDPF [PMID 28537708, 32406909]; PPFIA1 [PMID 28537708, 32406909]; PPFIA4 [PMID 28537708, 32406909]; PPFIBP1 [PMID 28537708, 32406909]; PPHLN1 [PMID 28537708, 32406909]; PPIA [PMID 28537708, 32406909]; PPIB [PMID 28537708, 32406909]; PPIP5K2 [PMID 28537708, 32406909]; PPL [PMID 28537708, 32406909]; PPM1H [PMID 28537708, 32406909]; PPP1R12C [PMID 28537708, 32406909]; PPP1R13B [PMID 28537708, 32406909]; PPP1R14B [PMID 28537708, 32406909]; PPP1R15A [PMID 28537708, 29109149, 32406909]; PPP1R7 [PMID 28537708, 32406909]; PPP1R8 [PMID 28537708, 32406909]; PPP2CA [PMID 28537708, 32406909]; PPP2R2A [PMID 28537708, 32406909]; PPP2R3A [PMID 28537708, 32406909]; PPP2R5A [PMID 28537708, 32406909]; PPP2R5C [PMID 28537708, 32406909]; PPP2R5E [PMID 28537708, 32406909]; PPP4R1 [PMID 28537708, 32406909]; PPP4R1L [PMID 28537708, 32406909]; PPP4R2 [PMID 28537708, 32406909].
AS3MT changes the state of PPP4R3A [PMID 28537708, 32406909]; PPP6C [PMID 28537708, 32406909]; PPP6R3 [PMID 28537708, 32406909]; PPTC7 [PMID 28537708, 32406909]; PPWD1 [PMID 28537708, 32406909]; PRAC1 [PMID 28537708, 32406909]; PRADC1 [PMID 28537708, 32406909]; PRC1 [PMID 28537708, 32406909]; PRCP [PMID 28537708, 32406909]; PRDX1 [PMID 28537708, 32406909]; PRDX2 [PMID 28537708, 32406909]; PRDX3 [PMID 28537708, 32406909]; PRDX4 [PMID 28537708, 32406909]; PRDX5 [PMID 28537708, 32406909]; PRELID1 [PMID 28537708, 32406909]; PRELID2 [PMID 28537708, 32406909]; PREP [PMID 28537708, 32406909]; PRICKLE4 [PMID 28537708, 32406909]; PRKAA1 [PMID 28537708, 32406909]; PRKAG1 [PMID 28537708, 32406909]; PRKCI [PMID 28537708, 32406909]; PRKDC [PMID 28537708, 32406909]; PRMT3 [PMID 28537708, 32406909]; PRNP [PMID 28537708, 32406909]; PROCR [PMID 28537708, 32406909].
AS3MT changes the state of PRP4K [PMID 28537708, 32406909]; PRPF19 [PMID 28537708, 32406909]; PRPF8 [PMID 28537708, 32406909]; PRPS2 [PMID 28537708, 32406909]; PRPSAP1 [PMID 28537708, 32406909]; PRR13 [PMID 28537708, 32406909]; PRR16 [PMID 28537708, 32406909]; PRRC2B [PMID 28537708, 32406909]; PRTFDC1 [PMID 28537708, 32406909]; PSD3 [PMID 28537708, 32406909]; PSENEN [PMID 28537708, 32406909]; PSMA1 [PMID 19349280, 28537708, 32406909]; PSMA2 [PMID 28537708, 32406909]; PSMA3 [PMID 28537708, 32406909]; PSMA4 [PMID 28537708, 32406909]; PSMA5 [PMID 28537708, 32406909]; PSMA6 [PMID 28537708, 32406909]; PSMB1 [PMID 28537708, 32406909]; PSMB10 [PMID 28537708, 32406909]; PSMB2 [PMID 28537708, 32406909]; PSMB3 [PMID 28537708, 32406909]; PSMB4 [PMID 28537708, 32406909]; PSMB5 [PMID 28537708, 32406909]; PSMB6 [PMID 28537708, 32406909]; PSMB9 [PMID 28537708, 32406909].
AS3MT changes the state of PSMC2 [PMID 28537708, 32406909]; PSMC4 [PMID 28537708, 32406909]; PSMD10 [PMID 28537708, 32406909]; PSMD11 [PMID 28537708, 32406909]; PSMD13 [PMID 28537708, 32406909]; PSMD6 [PMID 28537708, 32406909]; PSMD8 [PMID 28537708, 32406909]; PSMD9 [PMID 28537708, 32406909]; PSME1 [PMID 28537708, 32406909]; PSME3 [PMID 28537708, 32406909]; PSME3IP1 [PMID 28537708, 32406909]; PSME4 [PMID 28537708, 32406909]; PSRC1 [PMID 28537708, 32406909]; PSTK [PMID 28537708, 32406909]; PTEN [PMID 25194983, 28823542, 29859237]; PTGES3 [PMID 28537708, 32406909]; PTGR1 [PMID 28537708, 32406909]; PTK2 [PMID 9766529, 15276415, 17520061, 18226606, 18316066, 19167414 and 18 more]; PTPN1 [PMID 22771847, 22868225, 22955273, 25194983, 25349987, 29859237]; PTPN11 [PMID 28537708, 32406909]; PTPN13 [PMID 28537708, 32406909]; PTPN14 [PMID 28537708, 32406909]; PTPN21 [PMID 28537708, 32406909]; PTPRF [PMID 28537708, 32406909]; PTPRK [PMID 28537708, 32406909].
AS3MT changes the state of PTPRM [PMID 28537708, 32406909]; PTTG1 [PMID 28537708, 32406909]; PUF60 [PMID 28537708, 32406909]; PUM2 [PMID 28537708, 32406909]; PVT1 [PMID 28537708, 32406909]; PXK [PMID 28537708, 32406909]; PXMP2 [PMID 28537708, 32406909]; PYM1 [PMID 28537708, 32406909]; QKI [PMID 28537708, 32406909]; R3HDM1 [PMID 28537708, 32406909]; RAB27B [PMID 28537708, 32406909]; RAB30 [PMID 28537708, 32406909]; RAB32 [PMID 28537708, 32406909]; RAB3D [PMID 28537708, 32406909]; RAB3GAP1 [PMID 28537708, 32406909]; RAB4A [PMID 28537708, 32406909]; RAB6A [PMID 28537708, 32406909]; RABGAP1 [PMID 28537708, 32406909]; RAC2 [PMID 28537708, 32406909]; RACGAP1 [PMID 28537708, 32406909]; RACK1 [PMID 28537708, 32406909]; RAD21 [PMID 28537708, 32406909]; RAD51C [PMID 28537708, 32406909]; RAD52 [PMID 28537708, 32406909]; RAE1 [PMID 28537708, 32406909].
AS3MT changes the state of RALGAPA1 [PMID 28537708, 32406909]; RALGAPB [PMID 28537708, 32406909]; RAN [PMID 28537708, 32406909]; RANGRF [PMID 28537708, 32406909]; RAP1A [PMID 28537708, 32406909]; RAP1GDS1 [PMID 28537708, 32406909]; RAP2B [PMID 28537708, 32406909]; RAPGEF1 [PMID 28537708, 32406909]; RAPGEF2 [PMID 28537708, 32406909]; RAPH1 [PMID 28537708, 32406909]; RARS1 [PMID 28537708, 32406909]; RASA1 [PMID 28537708, 32406909]; RASSF2 [PMID 28537708, 32406909]; RASSF8 [PMID 28537708, 32406909]; RBFOX2 [PMID 28537708, 32406909]; RBIS [PMID 28537708, 32406909]; RBL2 [PMID 28537708, 32406909]; RBM24 [PMID 28537708, 32406909]; RBM27 [PMID 28537708, 32406909]; RBM33 [PMID 28537708, 32406909]; RBM38 [PMID 28537708, 32406909]; RBM39 [PMID 28537708, 32406909]; RBM43 [PMID 28537708, 32406909]; RBM45 [PMID 28537708, 32406909]; RBMX [PMID 28537708, 32406909].
AS3MT changes the state of RBP7 [PMID 28537708, 32406909]; RBX1 [PMID 28537708, 32406909]; RC3H1 [PMID 28537708, 32406909]; RCAN1 [PMID 28537708, 32406909]; RCN1 [PMID 28537708, 32406909]; RCOR1 [PMID 28537708, 32406909]; RECQL [PMID 28537708, 32406909]; RELA [PMID 20199942, 22387281, 28537708]; RELB [PMID 18418899, 28537708]; RELCH [PMID 28537708, 32406909]; RELN [PMID 28537708, 32406909]; REPS2 [PMID 28537708, 32406909]; RERE [PMID 28537708, 32406909]; RESF1 [PMID 28537708, 32406909]; REV3L [PMID 28537708, 32406909]; REXO2 [PMID 28537708, 32406909]; RFC5 [PMID 28537708, 32406909]; RFWD3 [PMID 28537708, 32406909]; RFX7 [PMID 28537708, 32406909]; RGL1 [PMID 28537708, 32406909]; RGS20 [PMID 28537708, 32406909]; RGS5 [PMID 28537708, 32406909]; RHBDD1 [PMID 28537708, 32406909]; RHBDL1 [PMID 28537708, 32406909]; RHEB [PMID 28537708, 32406909].
AS3MT changes the state of RHOA [PMID 28537708, 32406909]; RHOB [PMID 28537708, 32406909]; RHOG [PMID 28537708, 32406909]; RICTOR [PMID 28537708, 32406909]; RIDA [PMID 28537708, 32406909]; RIF1 [PMID 28537708, 32406909]; RLF [PMID 28537708, 32406909]; RMRP [PMID 28537708, 32406909]; RNASEH2A [PMID 28537708, 32406909]; RNF111 [PMID 28537708, 32406909]; RNF14 [PMID 28537708, 32406909]; RNF141 [PMID 28537708, 32406909]; RNF144A [PMID 28537708, 32406909]; RNF144B [PMID 28537708, 32406909]; RNF149 [PMID 28537708, 32406909]; RNF181 [PMID 28537708, 32406909]; RNF19A [PMID 28537708, 32406909]; RNF19B [PMID 28537708, 32406909]; RNF213 [PMID 28537708, 32406909]; RNF7 [PMID 28537708, 32406909]; RNGTT [PMID 28537708, 32406909]; ROBO4 [PMID 28537708, 32406909]; ROCK2 [PMID 28537708, 32406909]; ROMO1 [PMID 28537708, 32406909]; RORB [PMID 28537708, 32406909].
AS3MT changes the state of RP2 [PMID 28537708, 32406909]; RPA2 [PMID 28537708, 32406909]; RPF2 [PMID 28537708, 32406909]; RPL10 [PMID 28537708, 32406909]; RPL10A [PMID 28537708, 32406909]; RPL11 [PMID 28537708, 32406909]; RPL12 [PMID 28537708, 32406909]; RPL13 [PMID 28537708, 32406909]; RPL13AP5 [PMID 28537708, 32406909]; RPL14 [PMID 28537708, 32406909]; RPL15 [PMID 28537708, 32406909]; RPL17 [PMID 28537708, 32406909]; RPL18 [PMID 28537708, 32406909]; RPL18A [PMID 28537708, 32406909]; RPL19 [PMID 28537708, 32406909]; RPL22 [PMID 28537708, 32406909]; RPL22L1 [PMID 28537708, 32406909]; RPL23 [PMID 28537708, 32406909]; RPL23A [PMID 28537708, 32406909]; RPL24 [PMID 28537708, 32406909]; RPL26 [PMID 28537708, 32406909]; RPL26L1 [PMID 28537708, 32406909]; RPL27 [PMID 28537708, 32406909]; RPL27A [PMID 28537708, 32406909]; RPL28 [PMID 28537708, 32406909].
AS3MT changes the state of RPL29 [PMID 28537708, 32406909]; RPL30 [PMID 28537708, 32406909]; RPL31 [PMID 28537708, 32406909]; RPL32 [PMID 28537708, 32406909]; RPL34 [PMID 28537708, 32406909]; RPL35 [PMID 28537708, 32406909]; RPL35A [PMID 28537708, 32406909]; RPL36 [PMID 28537708, 32406909]; RPL36A [PMID 28537708, 32406909]; RPL36AL [PMID 28537708, 32406909]; RPL37 [PMID 28537708, 32406909]; RPL37A [PMID 28537708, 32406909]; RPL38 [PMID 28537708, 32406909]; RPL39 [PMID 28537708, 32406909]; RPL39L [PMID 28537708, 32406909]; RPL4 [PMID 28537708, 32406909]; RPL41 [PMID 28537708, 32406909]; RPL5 [PMID 28537708, 32406909]; RPL6 [PMID 28537708, 32406909]; RPL7 [PMID 28537708, 32406909]; RPL7A [PMID 28537708, 32406909]; RPL8 [PMID 28537708, 32406909]; RPL9 [PMID 28537708, 32406909]; RPL9P7 [PMID 28537708, 32406909]; RPL9P8 [PMID 28537708, 32406909].
AS3MT changes the state of RPLP0 [PMID 28537708, 32406909]; RPLP1 [PMID 28537708, 32406909]; RPLP2 [PMID 28537708, 32406909]; RPPH1 [PMID 28537708, 32406909]; RPS10 [PMID 28537708, 32406909]; RPS11 [PMID 28537708, 32406909]; RPS12 [PMID 28537708, 32406909]; RPS13 [PMID 28537708, 32406909]; RPS14 [PMID 28537708, 32406909]; RPS15 [PMID 28537708, 32406909]; RPS15A [PMID 28537708, 32406909]; RPS16 [PMID 28537708, 32406909]; RPS18 [PMID 28537708, 32406909]; RPS19 [PMID 28537708, 32406909]; RPS19BP1 [PMID 28537708, 32406909]; RPS2 [PMID 28537708, 32406909]; RPS20 [PMID 28537708, 32406909]; RPS21 [PMID 28537708, 32406909]; RPS23 [PMID 28537708, 32406909]; RPS24 [PMID 28537708, 32406909]; RPS25 [PMID 28537708, 32406909]; RPS26 [PMID 28537708, 32406909]; RPS27 [PMID 28537708, 32406909]; RPS27A [PMID 28537708, 32406909]; RPS27L [PMID 28537708, 32406909].
AS3MT changes the state of RPS28 [PMID 28537708, 32406909]; RPS29 [PMID 28537708, 32406909]; RPS3 [PMID 28537708, 32406909]; RPS3A [PMID 28537708, 32406909]; RPS4X [PMID 28537708, 32406909]; RPS5 [PMID 28537708, 32406909]; RPS6 [PMID 28537708, 32406909]; RPS6KA3 [PMID 28537708, 32406909]; RPS6KC1 [PMID 28537708, 32406909]; RPS7 [PMID 28537708, 32406909]; RPS8 [PMID 28537708, 32406909]; RPS9 [PMID 28537708, 32406909]; RPSA [PMID 28537708, 32406909]; RPSA2 [PMID 28537708, 32406909]; RRAS2 [PMID 28537708, 32406909]; RRBP1 [PMID 28537708, 32406909]; RREB1 [PMID 28537708, 32406909]; RRM1 [PMID 28537708, 32406909]; RRM2B [PMID 28537708, 32406909]; RRN3 [PMID 28537708, 32406909]; RRP15 [PMID 28537708, 32406909]; RSL24D1 [PMID 28537708, 32406909]; RTCB [PMID 28537708, 32406909]; RTF2 [PMID 28537708, 32406909]; RTN3 [PMID 28537708, 32406909].
AS3MT changes the state of RTN4 [PMID 28537708, 32406909]; RTN4IP1 [PMID 28537708, 32406909]; RTP4 [PMID 28537708, 32406909]; RTRAF [PMID 28537708, 32406909]; RUVBL1 [PMID 28537708, 32406909]; RUVBL2 [PMID 28537708, 32406909]; RWDD2B [PMID 28537708, 32406909]; S100A10 [PMID 28537708, 32406909]; S100A11 [PMID 28537708, 32406909]; S100A6 [PMID 28537708, 32406909]; S100P [PMID 28537708, 32406909]; SAC3D1 [PMID 28537708, 32406909]; SACM1L [PMID 28537708, 32406909]; SAMD9 [PMID 28537708, 32406909]; SAP18 [PMID 28537708, 32406909]; SAP30 [PMID 28537708, 32406909]; SAPCD2 [PMID 28537708, 32406909]; SAR1A [PMID 28537708, 32406909]; SART3 [PMID 28537708, 32406909]; SASH1 [PMID 28537708, 32406909]; SASS6 [PMID 28537708, 32406909]; SATB2 [PMID 28537708, 32406909]; SBDSP1 [PMID 28537708, 32406909]; SBNO2 [PMID 28537708, 32406909]; SCAI [PMID 28537708, 32406909].
AS3MT changes the state of SCAND1 [PMID 28537708, 32406909]; SCN8A [PMID 28537708, 32406909]; SCRIB [PMID 28537708, 32406909]; SCRN1 [PMID 28537708, 32406909]; SCYL1 [PMID 28537708, 32406909]; SDCBP [PMID 28537708, 32406909]; SDF2L1 [PMID 28537708, 32406909]; SDHAF3 [PMID 28537708, 32406909]; SDHAP1 [PMID 28537708, 32406909]; SDHD [PMID 28537708, 32406909]; SEC11A [PMID 28537708, 32406909]; SEC13 [PMID 28537708, 32406909]; SEC23A [PMID 28537708, 32406909]; SEC23B [PMID 28537708, 32406909]; SEC24B [PMID 28537708, 32406909]; SEC24D [PMID 28537708, 32406909]; SEC31A [PMID 28537708, 32406909]; SEC61G [PMID 28537708, 32406909]; SEC62 [PMID 28537708, 32406909]; SECISBP2L [PMID 28537708, 32406909]; SEL1L [PMID 28537708, 32406909]; SEL1L3 [PMID 28537708, 32406909]; SELENOF [PMID 28537708, 32406909]; SELENOK [PMID 28537708, 32406909]; SEMA3C [PMID 28537708, 32406909].
AS3MT changes the state of SEMA3D [PMID 28537708, 32406909]; SEPTIN10 [PMID 28537708, 32406909]; SERBP1 [PMID 28537708, 32406909]; SERTAD1 [PMID 28537708, 32406909]; SERTAD2 [PMID 28537708, 32406909]; SERTAD3 [PMID 28537708, 32406909]; SESN2 [PMID 28537708, 32406909]; SETD2 [PMID 28537708, 32406909]; SF3B1 [PMID 28537708, 32406909]; SF3B3 [PMID 28537708, 32406909]; SF3B5 [PMID 28537708, 32406909]; SF3B6 [PMID 28537708, 32406909]; SFXN1 [PMID 28537708, 32406909]; SH3BGRL3 [PMID 28537708, 32406909]; SH3D19 [PMID 28537708, 32406909]; SH3D21 [PMID 28537708, 32406909]; SH3GL3 [PMID 28537708, 32406909]; SH3KBP1 [PMID 28537708, 32406909]; SHC1 [PMID 14674888, 28537708]; SHCBP1 [PMID 28537708, 32406909]; SHISAL1 [PMID 28537708, 32406909]; SHMT2 [PMID 28537708, 32406909]; SHPK [PMID 28537708, 32406909]; SHROOM2 [PMID 28537708, 32406909]; SHTN1 [PMID 28537708, 32406909].
AS3MT changes the state of SIGMAR1 [PMID 28537708, 32406909]; SINHCAF [PMID 28537708, 32406909]; SIPA1L1 [PMID 28537708, 32406909]; SIRPB1 [PMID 28537708, 32406909]; SIRT1 [PMID 25281835, 28537708, 32406909]; SIVA1 [PMID 28537708, 32406909]; SIX1 [PMID 28537708, 32406909]; SIX4 [PMID 28537708, 32406909]; SKA1 [PMID 28537708, 32406909]; SKA2 [PMID 28537708, 32406909]; SKIC3 [PMID 28537708, 32406909]; SKP1 [PMID 28537708, 32406909]; SLC12A6 [PMID 28537708, 32406909]; SLC16A3 [PMID 28537708, 32406909]; SLC23A2 [PMID 28537708, 32406909]; SLC25A11 [PMID 28537708, 32406909]; SLC25A16 [PMID 28537708, 32406909]; SLC25A17 [PMID 28537708, 32406909]; SLC25A3 [PMID 28537708, 32406909]; SLC25A4 [PMID 28537708, 32406909]; SLC25A5 [PMID 28537708, 32406909]; SLC2A11 [PMID 28537708, 32406909]; SLC2A14 [PMID 28537708, 32406909]; SLC30A1 [PMID 28537708, 32406909]; SLC30A6 [PMID 28537708, 32406909].
AS3MT changes the state of SLC30A9 [PMID 28537708, 32406909]; SLC35A3 [PMID 28537708, 32406909]; SLC35A5 [PMID 28537708, 32406909]; SLC38A2 [PMID 28537708, 32406909]; SLC39A10 [PMID 28537708, 32406909]; SLC39A11 [PMID 28537708, 32406909]; SLC39A14 [PMID 28537708, 32406909]; SLC4A7 [PMID 28537708, 32406909]; SLC7A1 [PMID 28537708, 32406909]; SLC7A11 [PMID 28537708, 32406909]; SLIRP [PMID 28537708, 32406909]; SLK [PMID 28537708, 32406909]; SMARCA5 [PMID 28537708, 32406909]; SMARCAD1 [PMID 28537708, 32406909]; SMARCC2 [PMID 28537708, 32406909]; SMC1A [PMID 28537708, 32406909]; SMC5 [PMID 28537708, 32406909]; SMCHD1 [PMID 28537708, 32406909]; SMDT1 [PMID 28537708, 32406909]; SMG1 [PMID 28537708, 32406909]; SMG1P3 [PMID 28537708, 32406909]; SMG7 [PMID 28537708, 32406909]; SMIM12 [PMID 28537708, 32406909]; SMIM15 [PMID 28537708, 32406909]; SMIM22 [PMID 28537708, 32406909].
AS3MT changes the state of SMIM26 [PMID 28537708, 32406909]; SMIM30 [PMID 28537708, 32406909]; SMIM7 [PMID 28537708, 32406909]; SMURF2 [PMID 28537708, 32406909]; SNAI1 [PMID 28537708, 32406909]; SNAPC4 [PMID 28537708, 32406909]; SNCB [PMID 28537708, 32406909]; SNF8 [PMID 28537708, 32406909]; SNHG1 [PMID 28537708, 32406909]; SNHG12 [PMID 28537708, 32406909]; SNHG17 [PMID 28537708, 32406909]; SNHG29 [PMID 28537708, 32406909]; SNHG32 [PMID 28537708, 32406909]; SNHG5 [PMID 28537708, 32406909]; SNHG6 [PMID 28537708, 32406909]; SNHG8 [PMID 28537708, 32406909]; SNRK [PMID 28537708, 32406909]; SNRNP48 [PMID 28537708, 32406909]; SNRNP70 [PMID 28537708, 32406909]; SNRPA [PMID 28537708, 32406909]; SNRPA1 [PMID 28537708, 32406909]; SNRPB [PMID 28537708, 32406909]; SNRPB2 [PMID 28537708, 32406909]; SNRPC [PMID 28537708, 32406909]; SNRPD1 [PMID 28537708, 32406909].